Organism: Mycolicibacterium gilvum (strain PYR-GCK) (Mycobacterium gilvum (strain PYR-GCK))

Sub-pathway: L-histidine from 5-phospho-alpha-D-ribose 1-diphosphate
Step 1 of 9: ATP phosphoribosyltransferase, gene hisG (Mflv_3057), UniProt A4TB83, EC 2.4.2.17
  1-(5-phospho-beta-D-ribosyl)-ATP + diphosphate = 5-phospho-alpha-D-ribose 1-diphosphate + ATP [RHEA:18473]
  Cofactors: Mg(2+)
  Regulation: Feedback inhibited by histidine.
  Location: Cytoplasm
  Evidence for the pathway: by sequence model
Step 2 of 9: Phosphoribosyl-ATP pyrophosphatase, gene hisE (Mflv_3056), UniProt A4TB82, EC 3.6.1.31
  1-(5-phospho-beta-D-ribosyl)-ATP + H2O = 1-(5-phospho-beta-D-ribosyl)-5'-AMP + diphosphate + H(+) [RHEA:22828]
  Location: Cytoplasm
  Evidence for the pathway: by sequence model
Step 3 of 9: Phosphoribosyl-AMP cyclohydrolase, gene hisI (Mflv_3606), UniProt A4T9N1, EC 3.5.4.19
  1-(5-phospho-beta-D-ribosyl)-5'-AMP + H2O = 1-(5-phospho-beta-D-ribosyl)-5-[(5-phospho-beta-D-ribosylamino)methylideneamino]imidazole-4-carboxamide [RHEA:20049]
  Cofactors: Mg(2+), Zn(2+)
  Location: Cytoplasm
  Function: Catalyzes the hydrolysis of the adenine ring of phosphoribosyl-AMP.
  Evidence for the pathway: by sequence model
Step 5 of 9: Imidazole glycerol phosphate synthase subunit HisF, gene hisF (Mflv_3607), UniProt A4T9N2, EC 4.3.2.10
  5-[(5-phospho-1-deoxy-D-ribulos-1-ylimino)methylamino]-1-(5-phospho-beta-D-ribosyl)imidazole-4-carboxamide + L-glutamine = D-erythro-1-(imidazol-4-yl)glycerol 3-phosphate + 5-amino-1-(5-phospho-beta-D-ribosyl)imidazole-4-carboxamide + L-glutamate + H(+) [RHEA:24793]
  Location: Cytoplasm
  Evidence for the pathway: by sequence model
Step 6 of 9: Imidazoleglycerol-phosphate dehydratase, gene hisB (Mflv_3611), UniProt A4T9M6, EC 4.2.1.19
  D-erythro-1-(imidazol-4-yl)glycerol 3-phosphate = 3-(imidazol-4-yl)-2-oxopropyl phosphate + H2O [RHEA:11040]
  Location: Cytoplasm
  Evidence for the pathway: by sequence model

Pathway: L-histidine biosynthesis (amino-acid biosynthesis) in Mycolicibacterium gilvum (strain PYR-GCK) (Mycobacterium gilvum (strain PYR-GCK)).
